Ortholog: allantoate deiminase
KEGG ortholog K02083
Symbol: allC
EC: 3.5.3.9

Reactions catalysed
Allantoate + H2O <=> (S)-Ureidoglycine + Ammonia + CO2 (R02423)

Pathways
Purine metabolism (map00230)
Metabolic pathways (map01100)
Microbial metabolism in diverse environments (map01120)

Functional classification
KEGG Orthology (KO) > Brite Hierarchies > Protein families: metabolism > Peptidases and inhibitors
Enzymes > 3. Hydrolases > 3.5  Acting on carbon-nitrogen bonds, other than peptide bonds > 3.5.3  In linear amidines > 3.5.3.9  allantoate deiminase
Peptidases and inhibitors > Metallo peptidases > Family M20

Genes in model organisms
Arabidopsis thaliana (thale cress): AAH
Escherichia coli K-12 MG1655: allC
Bacillus subtilis subsp. subtilis 168: yurH
Oryza sativa japonica (Japanese rice): AAH

Cross-references
COG: COG0624
GO: 0047652

References
Schultz AC et al. Functional analysis of 14 genes that constitute the purine catabolic pathway in Bacillus subtilis and evidence for a novel regulon controlled by the PucR transcription activator. J Bacteriol 183:3293-302 (2001) doi:10.1128/JB.183.11.3293-3302.2001
Cusa E et al. Genetic analysis of a chromosomal region containing genes required for assimilation of allantoin nitrogen and linked glyoxylate metabolism in Escherichia coli. J Bacteriol 181:7479-84 (1999) doi:10.1128/JB.181.24.7479-7484.1999
Todd CD and Polacco JC. AtAAH encodes a protein with allantoate amidohydrolase activity from Arabidopsis thaliana. Planta 223:1108-13 (2006) doi:10.1007/s00425-006-0236-x
